Relations of Homo sapiens DLD in Comparative Toxicogenomics Database, through Pathway Commons
This database curates links between chemicals and genes. Its gene-to-gene pairs are inferred by rule, often only because both genes are linked to the same chemical, so the cited papers may not show a direct effect.

DLD has its state changed by OGA.
DLD is affected by (-)-epigallocatechin 3-gallate [PMID 22079256]; 1-chloro-2,4-dinitrobenzene; Bisphenol B [PMID 34186270]; Cuprizon [PMID 34122009]; Gold [PMID 36057382]; Resveratrol [PMID 15582268, 23557933, 24802182]; acrolein [PMID 32699268, 32845096]; alpha-pinene [PMID 32699268]; aristolochic acid A [PMID 33212167]; atrazine [PMID 22378314]; benzo[a]pyrene [PMID 27901495]; bisphenol A [PMID 31601247, 34186270, 35999755, 37567409]; bisphenol F [PMID 34186270]; cadmium atom [PMID 33040242, 35301059, 37325564]; cadmium dichloride [PMID 24527689]; cannabidiol [PMID 34122009]; chromium(6+) [PMID 30690063]; cyclosporin A [PMID 20106945]; dicrotophos [PMID 28302478]; doxorubicin [PMID 29803840]; enzyme inhibitor [PMID 23301498]; ethyl methanesulfonate [PMID 23649840]; formaldehyde [PMID 23649840]; fulvestrant [PMID 31601247]; isotretinoin [PMID 20436886].
DLD is affected by ivermectin [PMID 32959892]; methyl methanesulfonate [PMID 23649840]; methylmercury chloride [PMID 28001369]; ochratoxin A [PMID 30559759]; oxybenzone [PMID 36581016]; ozone [PMID 32699268, 32845096]; paracetamol [PMID 29067470]; perfluorooctanoic acid [PMID 26879310]; potassium chromate [PMID 22079256]; potassium dichromate [PMID 11678601]; quercetin [PMID 21632981]; ribonucleotide; temozolomide [PMID 31758290]; thapsigargin [PMID 22378314]; tunicamycin [PMID 22378314]; valproic acid [PMID 23179753]; volatile organic compound [PMID 32699268].